OptFlux repository model iTO977: Methionine metabolism
Organism: Saccharomyces cerevisiae S288C
10 reactions and 9 genes.

1. O-acetylhomoserine sulfhydrylase, EC 2.5.1.49
   O-acetyl-L-homoserine_C6H11NO4 + methanethiol_CH4S => L-methionine_C5H11NO2S + acetate_C2H4O2  (cytoplasm)
   Genes: MET17

2. S-adenosylmethionine synthetase 1, EC 2.5.1.6
   L-methionine_C5H11NO2S + ATP_C10H16N5O13P3 => diphosphate_H4O7P2 + phosphate_H3O4P + S-adenosyl-L-methionine_C15H22N6O5S  (cytoplasm)
   Genes: SAM2 or SAM1

3. Diphthine synthase, EC 2.1.1.98
   2-(3-amino-3-carboxypropyl)-L-histidine_C10H16N4O4 + S-adenosyl-L-methionine_C15H22N6O5S => 2-[3-carboxy-3-(methylammonio)propyl]-L-histidine_C11H18N4O4 + S-adenosyl-L-homocysteine_C14H20N6O5S  (cytoplasm)
   Genes: DPH5

4. Adenosylhomocysteinase, EC 3.3.1.1
   S-adenosyl-L-homocysteine_C14H20N6O5S => homocysteine_C4H9NO2S + adenosine_C10H13N5O4  (cytoplasm)
   Genes: SAH1

5. Methionine synthase, EC 2.1.1.13
   5-methyltetrahydrofolate_C20H25N7O6 + homocysteine_C4H9NO2S => tetrahydrofolate_C19H23N7O6 + L-methionine_C5H11NO2S  (cytoplasm)

6. 5-methyltetrahydropteroyltriglutamate--homocysteine methyltransferase, EC 2.1.1.14
   homocysteine_C4H9NO2S + 5-methyltetrahydropteroyltri-L-glutamate_C30H39N9O12 => tetrahydropteroyltri-L-glutamate_C29H37N9O12 + L-methionine_C5H11NO2S  (cytoplasm)
   Genes: MET6

7. O-acetylserine sulfhydrylase, EC 2.5.1.47
   O-acetyl-L-homoserine_C6H11NO4 + H2S_H2S => homocysteine_C4H9NO2S + acetate_C2H4O2  (cytoplasm)
   Genes: MET17

8. Putative cystathionine beta-lyase, EC 4.4.1.8
   L-cystathionine_C7H14N2O4S => pyruvate_C3H4O3 + homocysteine_C4H9NO2S + NH3_H3N  (cytoplasm)
   Genes: IRC7

9. O-succinylhomoserine (thiol)-lyase, EC 2.5.1.48
   O-succinyl-L-homoserine_C8H13NO6 <=> 2-oxobutanoate_C4H6O3 + succinate_C4H6O4 + NH3_H3N  (cytoplasm)
   Genes: YML082W

10. Cystathionine gamma-lyase, EC 4.4.1.1
   L-cystathionine_C7H14N2O4S => 2-oxobutanoate_C4H6O3 + L-cysteine_C3H7NO2S + NH3_H3N  (cytoplasm)
   Genes: CYS3 Closed in the default model.

Genes: MET17, IRC7, CYS3, YML082W, DPH5, SAM2, SAM1, SAH1, MET6